22,26-dihydroxycholesterol (cpd35237) in ModelSEED biochemistry

formula C27H46O3, charge 0, mass 418.659; SMILES CC(CO)CC[C@@H](O)[C@@H](C)[C@H]1CC[C@H]2[C@@H]3CC=C4C[C@@H](O)CC[C@]4(C)[C@H]3CC[C@]12C; InChIKey YDFJGPFMKWECQA-RILARPOQSA-N

MetaCyc CPD-18643

Formed in:
- O2 + 22beta-Hydroxycholesterol + Reduced flavin <=> H2O + H+ + Flavin + 22,26-dihydroxycholesterol (rxn57104)
Consumed in:
- O2 + 2-Oxoglutarate + 22,26-dihydroxycholesterol => CO2 + Succinate + 16alpha,22,26-trihydroxycholesterol (rxn59761)